(22R,23R)-22,23-Dihydroxy-campest-4-en-3-one (cpd14969) in ModelSEED biochemistry

formula C28H46O3, charge 0, mass 432.0; SMILES CC(C)[C@H](C)[C@@H](O)[C@H](O)[C@@H](C)[C@H]1CC[C@H]2[C@@H]3CC=C4CC(=O)CC[C@]4(C)[C@H]3CC[C@]12C; InChIKey VFYQKHZNOSMDJY-YPODHHRNSA-N

Synonyms: (22R,23R)-22,23-dihydroxycampest-4-en-3-one; (22R,23R,24S)-22,23-dihydroxyergost-4-en-3-one; 22R,23R-dihydroxy-campest-4-en-3-one; 3-oxo-campest-4-en-22R,23R-diol

KEGG C16253; MetaCyc CPD-12496; ChEBI 80402

Formed in:
- NADPH + O2 + H+ + 22alpha-Hydroxy-campest-4-en-3-one => H2O + NADP + (22R,23R)-22,23-Dihydroxy-campest-4-en-3-one (rxn15701, EC 1.14.13.-, 1.14.13.112)
- (22R,23R)-22,23-Dihydroxycampesterol => 2 H+ + (22R,23R)-22,23-Dihydroxy-campest-4-en-3-one (rxn15703)
- 3-Dehydro-6-deoxoteasterone => 2 H+ + (22R,23R)-22,23-Dihydroxy-campest-4-en-3-one (rxn15704)
- (22R,23R)-22,23-Dihydroxy-campest-4-en-3-one [inside] <=> (22R,23R)-22,23-Dihydroxy-campest-4-en-3-one [outside] (rxn32489)
- H2O + 22alpha-Hydroxy-campest-4-en-3-one <=> 2 H+ + (22R,23R)-22,23-Dihydroxy-campest-4-en-3-one (rxn33293, EC 1.14.-.-)
- 3-Dehydro-6-deoxoteasterone + Acceptor <=> (22R,23R)-22,23-Dihydroxy-campest-4-en-3-one + Donor-H2 (rxn41025)
- O2 + 22alpha-Hydroxy-campest-4-en-3-one + Reduced flavin <=> H2O + H+ + Flavin + (22R,23R)-22,23-Dihydroxy-campest-4-en-3-one (rxn41650)
- (22R,23R)-22,23-Dihydroxycampesterol + Acceptor <=> (22R,23R)-22,23-Dihydroxy-campest-4-en-3-one + Donor-H2 (rxn42271, EC 1.1.99.M3)
- O2 + 22alpha-Hydroxy-campest-4-en-3-one + reduced [NADPH--hemoprotein reductase] <=> H2O + H+ + (22R,23R)-22,23-Dihydroxy-campest-4-en-3-one + oxidized [NADPH--hemoprotein reductase] (rxn56793)
- O2 + (22R,23R)-22,23-Dihydroxycampesterol + reduced [NADPH--hemoprotein reductase] <=> 2 H2O + H+ + (22R,23R)-22,23-Dihydroxy-campest-4-en-3-one + oxidized [NADPH--hemoprotein reductase] (rxn56828)
- NADP + 3-Dehydro-6-deoxoteasterone <=> NADPH + H+ + (22R,23R)-22,23-Dihydroxy-campest-4-en-3-one (rxn56830)
- O2 + (22R,23R)-22,23-Dihydroxycampesterol + Reduced flavin <=> 2 H2O + H+ + Flavin + (22R,23R)-22,23-Dihydroxy-campest-4-en-3-one (rxn58714)